# Heptachlor
KEGG compound C14185
Also called: Heptachlorane

## Properties
Formula: C10H5Cl7
Exact mass: 369.8211
Mol weight: 373.31

## Classification
Endocrine disrupting compounds > Pesticides and herbicides > Organochlorine pesticides
Pesticides > Obsolete pesticides > Insecticides > Organochlorine insecticides

## Cross-references
CAS: 76-44-8
PubChem: 7846995
NIKKAJI: J9.240A
